20-hexacosenal (cpd24945) in ModelSEED biochemistry

formula C26H50O, charge 0, mass 378.0; SMILES CCCCC/C=C/CCCCCCCCCCCCCCCCCCC=O; InChIKey PSCVTKNOUGTZPE-VOTSOKGWSA-N

MetaCyc CPD-7889

Formed in:
- NADP + 1-Hexacosanol <=> NADPH + 3 H+ + 20-hexacosenal (rxn36119, EC 1.1.1.71)
- NAD + 1-Hexacosanol <=> NADH + 3 H+ + 20-hexacosenal (rxn36120, EC 1.1.1.71)
Consumed in:
- H2O + NADP + 20-hexacosenal => NADPH + hexacosanoate (rxn36516, EC 1.2.1.5)
- H2O + NAD + 20-hexacosenal => NADH + hexacosanoate (rxn36517, EC 1.2.1.5)